Organism: Arabidopsis thaliana
Source: PlantGSEA

Genes (14):
AT1G78450, AT3G20820, AT3G44450, AT3G52390, CHIL, CYP71A12, EMB1144, GSTF6, GSTU24, IGMT1, MYB9, SPI, UMAMIT13, XIF

Down-regulated-WT-temperature(Sample 29oC / Sample 20oC) (Table S1 PubmedID:19686536)

Gene set: STAVANG_WT_29C/20C_DN
Successful plant survival depends upon the proper integration of information from the environment with endogenous cues to regulate growth and development. We have investigated the interplay between ambient temperature and hormone action during the regulation of hypocotyl elongation, and we have found that gibberellins (GAs) and auxin are quickly and independently recruited by temperature to modulate growth rate, whereas activity of brassinosteroids (BRs) seems to be required later on. Impairment of GA biosynthesis blocked the increased elongation caused at higher temperatures, but hypocotyls of pentuple DELLA knockout mutants still reduced their response to higher temperatures when BR synthesis or auxin polar transport were blocked. The expression of several key genes involved in the biosynthesis of GAs and auxin was regulated by temperature, which indirectly resulted in coherent variations in the levels of accumulation of nuclear GFP¨CRGA (repressor of GA1) and in the activity of the DR5 reporter. DNA microarray and genetic analyses allowed the identification of the transcription factor PIF4 (phytochrome-interacting factor 4) as a major target in the promotion of growth at higher temperature. These results suggest that temperature regulates hypocotyl growth by individually impinging on several elements of a pre-existing network of signaling pathways involving auxin, BRs, GAs, and PIF4
Authors: Liming Lai and Xijin Ge
Collection: Literature
